Pathway figure: CGMP signaling pathway
Paper: cGMP Signaling, Phosphodiesterases and Major Depressive Disorder. Gillian W Reierson, et al. Curr Neuropharmacol. 2011 Dec;9(4):715-727. PMC3263465, F1

Caption: The cGMP signaling pathway. Presynaptic (top) and postsynaptic (bottom) elements of the cGMP signaling cascade are represented. AMPAR = 2-amino-3-(5-methyl-3-oxo-1,2-oxal-4-yl)propanoic acid receptor; CaMK = calcium-calmodium-dependent kinase; cAMP = cyclic adenosine monophosphate; cGMP = cyclic guanosine monophosphate; CNG = cyclic nucleotide gated channels; NO = nitric oxide; nNO = neuronal NO; PDE = phosphodiesterase; PI3K/AKT/Gsk3 = phosphoinositide 3-kinase/protein kinase B (aka AKT)/glycogen synthase kinase 3; PKGI = cGMP dependent protein kinase I; PKGII = cGMP dependent protein kinase II; sGC = soluble guanylate cyclase; VASP = vasodilator-stimulated phosphoprotein.
